Wilson2012 - tumor vaccine efficacy (BioModels BIOMD0000000791)

Organism: Homo sapiens
Publication: PMID 22438084
Annotated as: GO:0002418

The paper describes a model of antitumor vaccine therapy. Created by COPASI 4.25 (Build 207)
This model is described in the article: A Mathematical Model of the Enhancement of Tumor Vaccine Efficacy by Immunotherapy Shelby Wilson and Doron Levy Bull Math Biol. 2012 July ; 74(7)
Abstract: TGF-β is an immunoregulatory protein that contributes to inadequate antitumor immune responses in cancer patients. Recent experimental data suggests that TGF-β inhibition alone, provides few clinical benefits, yet it can significantly amplify the anti-tumor immune response when combined with a tumor vaccine. We develop a mathematical model in order to gain insight into the cooperative interaction between anti-TGF-β and vaccine treatments. The mathematical model follows the dynamics of the tumor size, TGF-β concentration, activated cytotoxic effector cells, and regulatory T cells. Using numerical simulations and stability analysis, we study the following scenarios: a control case of no treatment, anti-TGF-β treatment, vaccine treatment, and combined anti-TGF-β vaccine treatments. We show that our model is capable of capturing the observed experimental results, and hence can be potentially used in designing future experiments involving this approach to immunotherapy.

Compartments: tme (size 1) NCIT:C94498

Species
- T: initial 3; CL:0001064. tumor size mm2
- B: initial 0; UniProt P01137 TGFB1. TGFb
- E: initial 100; CL:0000911. effector cell
- R: initial 1; CL:0000815. regulatory T cell
- V: initial 0; CL:0000911. vaccine stimulated T cell

Reactions
1. tumor growth: (nothing) => T
   rate = tme * tg(a0, T, c0)
   GO:0008283
2. tumor immune: T => (nothing)
   modifiers: E (raises the rate), B (lowers the rate)
   rate = tme * imm(d0, E, T, c1, B)
   GO:0002419
3. tumor immune-induced: T => (nothing)
   modifier: V (raises the rate)
   rate = tme * induced(d0, T, V)
   GO:0002419
4. tgfb secretion: (nothing) => B
   modifier: T (raises the rate)
   rate = tme * tgfb(a1, T, c2)
   GO:0050663
5. tgfb decay: B => (nothing)
   rate = tme * d * B
   GO:0030163
6. effector stimulation: (nothing) => E
   modifiers: T (raises the rate), B (lowers the rate)
   rate = tme * es(f, E, T, c3, B)
   GO:0008283
7. effector death: E => (nothing)
   rate = tme * d1 * E
   GO:0008219
8. effector regulation: E => (nothing)
   modifier: R (raises the rate)
   rate = tme * er(d0, R, E)
   GO:0008219
9. effector conversion: E => R
   rate = tme * r * E
10. Treg death: R => (nothing)
   rate = tme * d1 * R
   GO:0008219
11. vaccine decay: V => (nothing)
   rate = tme * d1 * V
   GO:0008219

Rules and equations
- c0 = 1 / c0inv

Functions
- tgfb(a1, T, c2) = a1 * T^2 / (c2 + T^2)
- induced(d0, T, V) = d0 * T * V
- es(f, E, T, c3, B) = f * E * T / (1 + c3 * T * B)
- imm(d0, E, T, c1, B) = d0 * E * T / (1 + c1 * B)
- er(d0, R, E) = d0 * R * E
- tg(a0, T, c0) = a0 * T * (1 - c0 * T)

Parameters
g0 = 0 1; a0 = 0.1946 1/d; d0 = 1e-05 1/d; c1 = 100 1; a1 = 0.3 1/d; c2 = 300 1; d = 0.0007 1/d; f = 0.62 1/d; c3 = 300 1; r = 0.01 1/d; d1 = 1e-05 1/d; c0inv = 369 1

Events
- vaccine administration: when time >= 3, set V = 